LRP1
Organism: Homo sapiens
Identifier: Q07954
Protein name: Prolow-density lipoprotein receptor-related protein 1

Regulation collected from pathway and interaction resources:
LRPAP1 (Alpha-2-macroglobulin receptor-associated protein) activates (majority of sources) or inhibits LRP1 [BioGRID, CellTalkDB, Fantom5, HINT, HPMR, HPRD, IntAct, KEGG, Ramilowski2015, Wang, connectomeDB2020, iTALK; PMID 1374383, 14596620, 10747918, 1718973, 11735425, 16101684, 16938309, 17326667, 20030366, 33961781]
APOE (Apolipoprotein E) acts on LRP1 [AlzPathway, CellTalkDB, Cellinker, Fantom5, HINT, HPRD, IntAct, KEGG, Ramilowski2015, Reactome, SPIKE, STRING, connectomeDB2020, iTALK; PMID 19026743, 11421580, 31677479, 15182176, 20030366, 22622580, 2779654]
A2M (Alpha-2-macroglobulin) activates LRP1 [AlzPathway, CellTalkDB, Fantom5, HPMR, HPRD, Ramilowski2015, SPIKE, STRING, Wang, connectomeDB2020, iTALK; PMID 19026743, 10652313, 12194978, 1702392]
CALR (Calreticulin) acts on LRP1 [Adhesome, CellTalkDB, Cellinker, Fantom5, HPRD, KEGG, Ramilowski2015, STRING, Wang, connectomeDB2020, iTALK; PMID 12821648, 14980518, 11560994, 13]
PLAT (Tissue-type plasminogen activator) activates LRP1 [BioGRID, CellTalkDB, Fantom5, HINT, HPMR, HPRD, REACH, Ramilowski2015, STRING, Sparser, Wang, connectomeDB2020, iTALK; PMID 10632583, 1502153, 11560943, 25879083]
SRC (Proto-oncogene tyrosine-protein kinase Src) activates LRP1 [Adhesome, HPRD, HPRD-phos, Li2012, PhosphoPoint, PhosphoSite, SIGNOR, Wang, iPTMnet, phosphoELM; PMID 11854294, 12789267, 18381291, 21650223]
THBS1 (Thrombospondin-1) acts on LRP1 [BioGRID, CellTalkDB, Cellinker, Fantom5, HINT, HPRD, Ramilowski2015, STRING, connectomeDB2020, iTALK; PMID 14991768, 7775583, 9045712, 15]
APP (Amyloid-beta precursor protein) acts on LRP1 [CellTalkDB, Fantom5, HPRD, Ramilowski2015, SPIKE, STRING, connectomeDB2020, iTALK; PMID 12212791, 7543026, 75]
F8 (Coagulation factor VIII) activates LRP1 [CellTalkDB, Fantom5, HPMR, HPRD, Ramilowski2015, Wang, connectomeDB2020, iTALK; PMID 11560943, 12522143, 13]
F9 (Coagulation factor IX) activates LRP1 [CellTalkDB, Fantom5, HPMR, HPRD, Ramilowski2015, Wang, connectomeDB2020, iTALK; PMID 11560943, 12522212, 13]
LIPC (Hepatic triacylglycerol lipase) acts on LRP1 [CellTalkDB, Cellinker, Fantom5, HPRD, Ramilowski2015, connectomeDB2020, iTALK; PMID 9716487, 7721852, 127]
LPL (Lipoprotein lipase) acts on LRP1 [BioGRID, CellTalkDB, Cellinker, Fantom5, HINT, HPRD, Ramilowski2015, STRING, connectomeDB2020, iTALK; PMID 1281473, 7510694, 7989348]
LTF (Lactotransferrin) activates LRP1 [CellTalkDB, Fantom5, HPMR, HPRD, Ramilowski2015, Wang, connectomeDB2020, iTALK; PMID 15178744, 1464627, 15]
MDK (Midkine) acts on LRP1 [CellChatDB, CellTalkDB, Cellinker, Fantom5, HPRD, ICELLNET, Ramilowski2015, SPIKE, connectomeDB2020, iTALK; PMID 28356350, 10772929, 16713569]
PRKACA (cAMP-dependent protein kinase catalytic subunit alpha) activates LRP1 [Adhesome, HPRD, HPRD-phos, PhosphoPoint, PhosphoSite, SIGNOR, iPTMnet, phosphoELM; PMID 11158305, 19651622, 12069755]
SERPINA1 (Alpha-1-antitrypsin) activates LRP1 [CellTalkDB, Fantom5, HPMR, HPRD, Ramilowski2015, SIGNOR, Wang, connectomeDB2020, iTALK; PMID 8626456, 15131125, 151]
SERPINC1 (Antithrombin-III) activates LRP1 [Fantom5, HPMR, Ramilowski2015, SIGNOR, Wang, connectomeDB2020, iTALK; PMID 14596620, 8626456, 146]
FURIN (Furin) acts on LRP1 [HPRD, HPRD-phos; PMID 2112085, 8546712]
HSP90B1 (Endoplasmin) activates LRP1 [CellTalkDB, Fantom5, HPMR, HPRD, Wang, iTALK; PMID 11290339, 11861214]
SERPINE1 (Plasminogen activator inhibitor 1) activates LRP1 [CellTalkDB, Fantom5, HPMR, HPRD, ICELLNET, Ramilowski2015, SPIKE, Wang, connectomeDB2020, iTALK; PMID 15001579, 16713569]
AGRN (Agrin) acts on LRP1 [CellTalkDB, Reactome; PMID 32196115]
APOA1 (Apolipoprotein A-I) acts on LRP1 [CellTalkDB, Reactome; PMID 32196115]
APOA2 (Apolipoprotein A-II) acts on LRP1 [CellTalkDB, Reactome; PMID 32196115]
APOA4 (Apolipoprotein A-IV) acts on LRP1 [CellTalkDB, Reactome; PMID 32196115]
APOB (Apolipoprotein B-100) acts on LRP1 [CellTalkDB, Reactome; PMID 32196115]
APOC2 (Apolipoprotein C-II) acts on LRP1 [CellTalkDB, Reactome; PMID 32196115]
APOC3 (Apolipoprotein C-III) acts on LRP1 [CellTalkDB, Reactome; PMID 27400128]
C1QB (Complement C1q subcomponent subunit B) acts on LRP1 [CellTalkDB, Fantom5, Ramilowski2015, connectomeDB2020, iTALK, talklr; PMID 11560994]
C3 (Complement C3) activates LRP1 [CellTalkDB, Fantom5, HPMR, HPRD, Ramilowski2015, Wang, connectomeDB2020, iTALK; PMID 10608878]
C4BPA (C4b-binding protein alpha chain) acts on LRP1 [CellTalkDB, Cellinker, Fantom5, HPRD, Ramilowski2015, connectomeDB2020, iTALK; PMID 11705989]
CCN2 (CCN family member 2) acts on LRP1 [CellTalkDB, Cellinker, Fantom5, HPRD, Ramilowski2015, connectomeDB2020, iTALK; PMID 14585398]
DCN (Decorin) acts on LRP1 [Cellinker; PMID 23350913]
F2 (Prothrombin) activates LRP1 [SIGNOR, Wang; PMID 8626456]
FCN2 (Ficolin-2) acts on LRP1 [CellTalkDB, Fantom5, Lit-BM-17, Ramilowski2015, connectomeDB2020, iTALK, talklr; PMID 21054788]
GPC3 (Glypican-3) acts on LRP1 [CellTalkDB, Reactome; PMID 32196115]
HPX (Hemopexin) acts on LRP1 [CellTalkDB, Reactome; PMID 31078524]
HSPG2 (Basement membrane-specific heparan sulfate proteoglycan core protein) acts on LRP1 [CellTalkDB, Reactome; PMID 7526899]
LDLR (Low-density lipoprotein receptor) acts on LRP1 [Cellinker; PMID 12871303]
MBL2 (Mannose-binding protein C) acts on LRP1 [Cellinker, Lit-BM-17; PMID 21054788]
MMP13 (Collagenase 3) activates LRP1 [CellTalkDB, Fantom5, HPMR, HPRD, Ramilowski2015, Wang, connectomeDB2020, iTALK; PMID 10514495]
MMP9 (Matrix metalloproteinase-9) activates LRP1 [CellTalkDB, Fantom5, HPMR, Ramilowski2015, Wang, connectomeDB2020, iTALK; PMID 11279011]
MMP9+TIMP1 complex acts on LRP1 [ICELLNET; PMID 11279011]
NCSTN (Nicastrin) acts on LRP1 [Cellinker; PMID 16973241]
PCSK9 (Proprotein convertase subtilisin/kexin type 9) acts on LRP1 [CellTalkDB; PMID 28495363]
PDGFB (Platelet-derived growth factor subunit B) acts on LRP1 [CellTalkDB, Cellinker, Fantom5, HPRD, Ramilowski2015, connectomeDB2020, iTALK; PMID 11854294]
PF4 (Platelet factor 4) acts on LRP1 [CellTalkDB; PMID 20806113]
PLAU (Urokinase-type plasminogen activator) activates LRP1 [CellTalkDB, Fantom5, HPMR, Ramilowski2015, Wang, connectomeDB2020, iTALK; PMID 11560943]
PRKCA (Protein kinase C alpha type) activates LRP1 [HPRD, PhosphoSite, SIGNOR, iPTMnet, phosphoELM; PMID 15272003]
PSAP (Prosaposin) activates LRP1 [CellTalkDB, Fantom5, HPMR, Ramilowski2015, Wang, connectomeDB2020, iTALK; PMID 9707421]
SERPINE2 (Glia-derived nexin) activates LRP1 [CellTalkDB, Fantom5, HPMR, Ramilowski2015, Wang, connectomeDB2020, iTALK; PMID 14596620]
SERPING1 (Plasma protease C1 inhibitor) activates LRP1 [Fantom5, HPMR, Ramilowski2015, Wang, connectomeDB2020, iTALK; PMID 9388254]
TFPI (Tissue factor pathway inhibitor) activates LRP1 [CellTalkDB, Fantom5, HPMR, Ramilowski2015, Wang, connectomeDB2020, iTALK; PMID 8824219]
VWF (von Willebrand factor) acts on LRP1 [CellTalkDB; PMID 22234691]
WNT3A (Protein Wnt-3a) acts on LRP1 [CellTalkDB, Cellinker, Fantom5, HPRD, Ramilowski2015, connectomeDB2020, iTALK; PMID 14739301]
Signalling regulators without a cited paper, each inhibits LRP1: DKK1 [Cui2007, Wang]; MRAP [KEGG]; PSEN1, SREBF1, SREBF2 [Wang]
Signalling regulators without a cited paper, each activates LRP1: F7, INS [Wang]
Signalling regulators without a cited paper, each acts on LRP1: GPC6 [Reactome]; HSP90AA1 [CellTalkDB]; PRKX, PRKY [HPRD, PhosphoSite, phosphoELM]
SREBF2 (Sterol regulatory element-binding protein 2) represses transcription of LRP1 [DoRothEA-A, ExTRI, GEREDB, HTRI, HTRIdb, NTNU.Curated, ReMap, SIGNOR, TFactS, TRRUST, DoRothEA confidence A; PMID 16697011, 20980003, 24529141]
HIF1A (Hypoxia-inducible factor 1-alpha) induces transcription of LRP1 [ExTRI, HTRIdb; PMID 21454812, 19828020]
AR (Androgen receptor) regulates transcription of LRP1 [HTRIdb; PMID 20610535]
CTNNB1 (Catenin beta-1) represses transcription of LRP1 [TFactS; PMID 15473860]
E2F4 (Transcription factor E2F4) regulates transcription of LRP1 [HTRIdb; PMID 17531812]
FOXP3 (Forkhead box protein P3) regulates transcription of LRP1 [HTRIdb; PMID 20554955]
PPARG (Peroxisome proliferator-activated receptor gamma) induces transcription of LRP1 [ExTRI, HOCOMOCO, HTRI, HTRIdb, NTNU.Curated, DoRothEA confidence C; PMID 12551936]
RXRA (Retinoic acid receptor RXR-alpha) induces transcription of LRP1 [ExTRI, NTNU.Curated; PMID 12551936]
RXRB (Retinoic acid receptor RXR-beta) induces transcription of LRP1 [HTRI, HTRIdb, DoRothEA confidence D; PMID 12551936]
SREBF1 (Sterol regulatory element-binding protein 1) represses transcription of LRP1 [DoRothEA-A, ExTRI, HTRI, HTRIdb, NTNU.Curated, SIGNOR, TFactS, TRRUST, DoRothEA confidence A; PMID 20980003]
TP53 (Cellular tumor antigen p53) induces transcription of LRP1 [ExTRI, HOCOMOCO, JASPAR, KEGG, NTNU.Curated, PAZAR, ReMap, DoRothEA confidence B; PMID 21344396]
hsa-miR-205-5p targets the mRNA of LRP1 [miR2Disease, miRTarBase; PMID 19665999]
Cleavage at Arg3943 by FURIN [HPRD; PMID 2112085, 8546712]
Phosphorylation at Thr4460 by PRKCA [PhosphoSite, SIGNOR; PMID 15272003]
Phosphorylation at Tyr4473 by SRC [PhosphoSite, SIGNOR; PMID 18381291]
Phosphorylation at Tyr4507 by SRC [HPRD, KEA, Li2012, PhosphoSite, SIGNOR, phosphoELM; PMID 11854294, 12789267]
Phosphorylation at Ser4517 by PRKCA [PhosphoSite, SIGNOR, phosphoELM; PMID 15272003]; PRKACA [PhosphoSite, phosphoELM]; PRKX [PhosphoSite, phosphoELM]; PRKY [PhosphoSite, phosphoELM]
Phosphorylation at Ser4520 by PRKACA [HPRD, KEA, PhosphoSite, SIGNOR, phosphoELM; PMID 11158305, 19651622, 12069755]; PRKCA [HPRD, PhosphoSite, SIGNOR, phosphoELM; PMID 15272003]; PRKX [HPRD, PhosphoSite, phosphoELM]; PRKY [HPRD, PhosphoSite, phosphoELM]
Phosphorylation at Ser4523 by PRKCA [HPRD, PhosphoSite, SIGNOR; PMID 15272003]
Binding partners, no direction known: APBB1 [ELM, HINT, HPRD, IntAct, LMPID, Lit-BM-17, SPIKE; PMID 11729193, 15115822, 16382151, 21968187, 24284412, 9837937, 16713569]; CAV1 [Adhesome, HPRD; PMID 14593097]; DAB1 [ELM, HINT, HPRD, Lit-BM-17, Wang; PMID 12789267, 10827173, 9837937]; DLG4 [HINT, HPRD, Lit-BM-17; PMID 10827173, 17360663]; EGFR [HINT, Lit-BM-17; PMID 24658140, 25402006]; GIPC1 [HPRD, Lit-BM-17; PMID 10827173]; GULP1 [ELM, HPRD, KEGG, Wang; PMID 11729193, 15115822]; ITGB1BP1 [Adhesome, HPRD, Lit-BM-17; PMID 10827173]; LRP1 [HPRD, MPPI, NetPath; PMID 8703036, 14739301]; MAPK8IP1 [HINT, HPRD, Lit-BM-17; PMID 10827173, 20205790]; MAPK8IP2 [HPRD, Lit-BM-17; PMID 10827173]; MMP14 [Adhesome, HPRD; PMID 14645246]; NOS1AP [HPRD, Lit-BM-17; PMID 10827173]; PLAUR [Adhesome, HPRD; PMID 11359936]; PLSCR1 [Cui2007, Wang]; SKIL [HPRD, SPIKE; PMID 15231748]; SYNJ2BP [HPRD, Lit-BM-17; PMID 10827173]

Intercellular roles and location: adhesion, cell adhesion, cell surface, extracellular, intracellular, matrix adhesion, plasma membrane, plasma membrane transmembrane, receptor, transmembrane, transmembrane predicted
NetPath pathways: Wnt